Lamivudine Metabolism Pathway
Source: PathBank, through Pathway Commons. Organism: Homo sapiens.
Genes (18): ABCB1, ABCC1, ABCC2, ABCC3, ABCC4, ABCG2, CHPT1, CMPK1, DCK, NME1, NT5C, PCYT1A, PCYT2, PGK1, SLC22A1, SLC22A2, SLC22A3, SULT1A1
Small molecules (11): 1,2-diacyl-sn-glycerol; Lamivudine sulfoxide; Lamivudine-monophosphate; Lamivudine-triphosphate; O-phosphoethanolamine; UDP; UTP; hydrogen peroxide; lamivudine; phosphatidylcholine; phosphocholine
Pathway Commons derived these pairs by rule from the database's reactions. Any PMIDs belong to those reactions, and may not test the pair.

Relations between its molecules:
Each of ABCB1, ABCC1, ABCC2, ABCC3, ABCC4, ABCG2 catalyses a step that precedes the step catalysed by SLC22A1, SLC22A2, SLC22A3.
CMPK1 catalyses a step that precedes the step catalysed by NME1 [PMID 3026468, 7050910, 9924799, 10462544, 11912132]; PGK1.
DCK catalyses a step that precedes the step catalysed by CMPK1 [PMID 1406603, 9342341, 10387103, 10462544, 11912132, 12535661].
Each of NT5C, SLC22A2 catalyses a step that precedes the step catalysed by ABCB1, ABCC1, ABCC2, ABCC3, ABCC4, ABCG2, SULT1A1.
SLC22A1 catalyses a step that precedes the step catalysed by ABCB1, ABCC1, ABCC2, ABCC3, ABCC4, ABCG2; SULT1A1 [PMID 17293380, 24947867].
SLC22A3 catalyses a step that precedes the step catalysed by ABCB1, ABCC1, ABCC2, ABCC3, ABCC4, ABCG2; SULT1A1 [PMID 9830022, 10623578, 20858707].
Lamivudine-monophosphate is consumed under control of CMPK1, NT5C.
O-phosphoethanolamine is consumed under control of PCYT2 [PMID 9083101, 18583706].
UDP is consumed under control of NT5C.
1,2-diacyl-sn-glycerol is consumed under control of CHPT1 [PMID 10191259, 10893425, 12216837, 12221122].
Lamivudine-triphosphate is consumed under control of PCYT1A, PCYT2.
phosphocholine is consumed under control of PCYT1A.
lamivudine is consumed under control of DCK [PMID 17530837]; SULT1A1.
Each of Lamivudine-monophosphate, UDP is used to produce UTP, lamivudine.
1,2-diacyl-sn-glycerol is used to produce Lamivudine-monophosphate, phosphatidylcholine.
lamivudine is used to produce Lamivudine sulfoxide, Lamivudine-monophosphate, hydrogen peroxide.
CHPT1 controls production of Lamivudine-monophosphate, phosphatidylcholine.
DCK controls production of Lamivudine-monophosphate.
Each of NME1, PGK1 controls production of Lamivudine-triphosphate.
NT5C controls production of UTP, lamivudine.
SULT1A1 controls production of Lamivudine sulfoxide, hydrogen peroxide.
Lamivudine-monophosphate reacts with UDP.
O-phosphoethanolamine reacts with Lamivudine-triphosphate.
Lamivudine-triphosphate reacts with phosphocholine.
Each of ABCB1, ABCC1, ABCC2, ABCC3, ABCC4, ABCG2 controls transport of the chemical Lamivudine-monophosphate, lamivudine.
Each of SLC22A1, SLC22A2, SLC22A3 controls transport of the chemical lamivudine.